Reaction: (9Z,12Z)-octadecadienoate (MNXM1108069) + glycerol (MNXM89612) = Mag hs 18 2 (MNXM147504) + H2O (WATER)
Not balanced or not checked.

The same reaction in each source database:
- BiGG: Glycerol + H+ + Linoleic acid (all cis C18:2) n-6 = H2O H2O + Mag hs 18 2[c]

Names: LPS3 hs 18 2

Source identifiers: BiGG LPS3_hs_18_2
MetaNetX MNXR101225
